# VCP
Organism: Homo sapiens

Complexes listed under this subunit:
1. VCP, RHBDD1 [PDB; PDB:5epp]
2. VCP x2, RNF31 x2 [PDB; PDB:4p0a]
3. UBXN7 x2, VCP x2 [PDB; PDB:5x4l]
4. VCP, VCPKMT [PDB, hu.MAP3; PDB:8hl7]
5. MCM7, VCP, NPLOC4, UFD1 [KEGG-MEDICUS]
6. VCP x6, UFD1 x2 [PDB; PDB:5b6c, PDB:5c1b]
7. VCP x2, SELENOS x2 [PDB; PDB:5kiw, PDB:5kiy]
8. VCP, ASPSCR1, VCPKMT [PDB, hu.MAP2; PDB:7oat]
9. PPP1CC, VCP x6, UBXN2B x2, PPP1R7 [PDB; PDB:8b5r]
10. VCP x2, ASPSCR1 x2 [PDB, hu.MAP2; PDB:5ifw, PDB:5ifs]
11. RQC complex: NEMF, LTN1, VCP, NPLOC4, UFD1, TCF25 [SIGNOR]
12. BRCA1-VCP complex: BRCA1, VCP [CORUM, Compleat; PMID 10855792]
13. VCP-SELK-DERL1 complex: VCP, DERL1, SELENOK [CORUM; PMID 22016385]
14. Ubiquilin-VCP-erasin complex: VCP, UBXN4, UBQLN1 [CORUM; PMID 19822669]
15. SVIP-VCP-DERL1 complex: VCP, SVIP, DERL1 [CORUM, Compleat; PMID 17872946]
16. gp78-VCP-DERL1 complex: VCP, DERL1, AMFR [CORUM, Compleat; PMID 17872946]
17. VCP-VIMP-DERL1 complex: VCP, SELENOS, DERL1 [CORUM, Compleat; PMID 15215856, 16186509]
18. VCP-VIMP-DERL2 complex: VCP, SELENOS, DERL2 [CORUM, Compleat; PMID 16186509, 22016385]
19. p97-Ufd1-Npl4-IP3 receptor complex: VCP, ITPR1, NPLOC4, UFD1 [Compleat; PMID 16103111]
20. HT_DM_Cluster71: RYK, VCP, UBXN2A, UBXN2B, UBXN6, TDP1, NSFL1C [Compleat; PMID 22036573]
21. VCP x6 [PDB; PDB:7ln5, PDB:7bp8, PDB:7bpa, PDB:7k59, PDB:3hu2, PDB:5ftj, PDB:5ftm, PDB:7lmz]
22. Membrane protein complex (VCP, UFD1L, SEC61B): VCP, SEC61B, UFD1 [CORUM, Compleat; PMID 15215856]
23. VCP-YOD1 AAA ATPase complex: MYOD1, VCP [ComplexPortal; PMID 36825201, 19818707, 14755292, 28819009]
24. HT_SC_Cluster44: UBE4B, VCP, UBXN2A, UBE4A, UBXN2B, SVIP, NPLOC4, UFD1, ANKZF1, NSFL1C, PLAA [Compleat]
25. VCP-DERL3 AAA ATPase complex: VCP, DERL3 [ComplexPortal; PMID 21914798, 28819009, 14755292, 18208387, 16449189]
26. VCP-UBXN2B AAA ATPase complex: VCP, UBXN2B [ComplexPortal; PMID 28819009, 33058883, 36825201, 14755292, 37264685]
27. VCP-UBXN2A AAA ATPase complex: VCP, UBXN2A [ComplexPortal; PMID 28819009, 33058883, 36825201, 14755292, 37264685]
28. VCP-VIMP-DERL1-DERL2-HRD1-SEL1L complex: VCP, SYVN1, SELENOS, DERL1, DERL2, SEL1L [CORUM, Compleat; PMID 16186509]
29. SELK multiprotein complex: RPN1, RPN2, CANX, DDOST, STT3A, VCP, SELENOS, DERL1, DERL2, SELENOK [CORUM; PMID 22016385]
30. VCP-PLAA AAA ATPase complex: VCP x4, PLAA x4 [ComplexPortal, PDB; PMID 36825201, 14755292, 28819009, 19887378; PDB:3ebb]
31. VCP-DERL2 AAA ATPase complex: VCP, DERL2 [ComplexPortal; PMID 21914798, 28819009, 16186509, 14755292, 18208387, 16449189]
32. VCP-NSFL1C AAA ATPase complex: VCP x12, NSFL1C x12 [ComplexPortal, PDB; PMID 21914798, 28819009, 14755292, 18208387; PDB:8hrz]
33. VCP-NPL4-UFD1-UBXN1 AAA ATPase complex: VCP, UBXN1, NPLOC4, UFD1 [ComplexPortal; PMID 36825201, 14755292, 33712450, 18775313; PDB:5b6c]
34. VCP-AMFR AAA ATPase complex: VCP x2, AMFR x2 [ComplexPortal, PDB; PMID 19818707, 28819009, 36825201, 14755292, 16275660, 35386193; PDB:3tiw]
35. VCP-NPL4-UFD1-FAF2 AAA ATPase complex: VCP, NPLOC4, UFD1, FAF2 [ComplexPortal; PMID 22232657, 35408984, 28819009, 36825201, 14755292; PDB:5B6C]
36. Cdc48p complex: VCP, NPLOC4, UFD1 [Compleat, ComplexPortal; PMID 17202270, 12847084, 22232657, 11598205, 10811609, 23226521, 14755292, 11740563; PDB:5b6c]
37. VCP-NPL4-UFD1-UBXN7 AAA ATPase complex: UBXN7, VCP, NPLOC4, UFD1 [ComplexPortal; PMID 28274878, 22466964, 36825201, 14755292, 36329031; PDB:5B6C, PDB:5X4L]
38. VCP-VCPIP1 AAA ATPase complex: VCP x6, VCPIP1 x3 [ComplexPortal, PDB; PMID 24163436, 19818707, 28819009, 36825201, 14755292, 2173386; PDB:9mq6, PDB:8yka, PDB:9dil]
39. VCP-FAF1 AAA ATPase complex: VCP x12, FAF1 x12 [ComplexPortal, PDB; PMID 21739474, 14755292, 28819009, 21645854; PDB:3qwz, PDB:3qc8, PDB:3qq8, PDB:8kg2, PDB:3QWZ, PDB:3QQ8, PDB:3QC8]
40. VCP-NPL4-UFD1-FAF1 AAA ATPase complex: VCP, NPLOC4, UFD1, FAF1 [ComplexPortal; PMID 17202270, 12847084, 22232657, 28819009, 23226521, 36825201, 14755292, 27716483, 11740563; PDB:5b6c]
41. VCP-UBXN6 AAA ATPase complex: VCP x6, UBXN6 [ComplexPortal, PDB; PMID 19818707, 30120381, 28819009, 36825201, 14755292, 31847414; PDB:8fcq, PDB:8fcr, PDB:8fco, PDB:8fcn, PDB:8fcl, PDB:8fcm, PDB:8fcp, PDB:8fct]
42. VCP-DERL1 AAA ATPase complex: VCP x4, DERL1 x4 [ComplexPortal, PDB; PMID 33658201, 21914798, 37831771, 28819009, 14755292, 18208387; PDB:7Y4W, PDB:5GLF, PDB:7y4w, PDB:5glf, PDB:7Y53, PDB:7y53, PDB:7y59, PDB:7CZB]